Pathways through which MP exposure may modulate stroke susceptibility and post‐stroke recovery
From the Gut to the Brain: Microplastic‐Associated Neurovascular Dysfunction and Implications for Stroke Risk. Hongxing Wang, et al. Adv Sci (Weinh). 2026 Feb;13(11). PMC12931244, F5

Potential pathways through which MP exposure may modulate stroke susceptibility and post‐stroke recovery. Chronic MP exposure may be associated with a low‐grade pro‐inflammatory vascular milieu, potentially involving oxidative stress‐related signaling and inflammasome‐associated pathways (e.g., NLRP3), which could influence endothelial function and pro‐thrombotic states under specific conditions. MPs may also affect atherosclerotic processes via alterations in lipid handling and plaque stability in a context‐dependent manner. Following stroke, sustained neuroinflammatory signaling and microglial activation may interfere with neural stem/progenitor cell (NSPC) activity, neurogenesis, and angiogenesis, thereby limiting functional recovery. The pathways depicted represent one possible integrative framework, and additional or alternative mechanisms may contribute to MP‐associated neurovascular effects. Created with BioRender
